Organism: Sulfurihydrogenibium sp. (strain YO3AOP1)

Member: Acyl carrier protein, gene acpP (SYO3AOP1_1672), UniProt B2V6T8
  Location: Cytoplasm
  Function: Carrier of the growing fatty acid chain in fatty acid biosynthesis.
  Evidence for the pathway: by sequence model

Pathway: fatty acid biosynthesis (lipid metabolism) in Sulfurihydrogenibium sp. (strain YO3AOP1).
